betulin aldehyde (cpd35849) in ModelSEED biochemistry

formula C30H48O2, charge 0, mass 440.708; SMILES C=C(C)[C@@H]1CC[C@]2(C=O)CC[C@]3(C)[C@H](CC[C@@H]4[C@@]5(C)CC[C@H](O)C(C)(C)[C@@H]5CC[C@]43C)[C@@H]12; InChIKey FELCJAPFJOPHSD-ROUWMTJPSA-N

Synonyms: betulinal; betulinic aldehyde; betunal

MetaCyc CPD-14492

Formed in:
- O2 + Betulin + Reduced flavin <=> 2 H2O + H+ + Flavin + betulin aldehyde (rxn48065)
Consumed in:
- O2 + Reduced flavin + betulin aldehyde <=> H2O + 2 H+ + Betulinic acid + Flavin (rxn41719)